# CRLR-RAMP3 complex

Organism: Homo sapiens

## Subunits
Calcitonin gene-related peptide type 1 receptor (CALCRL, UniProt Q16602). Receptor for calcitonin-gene-related peptide (CGRP) together with RAMP1 and receptor for adrenomedullin together with RAMP3 (By similarity). Receptor for adrenomedullin together with RAMP2. The activity of this receptor is mediated by G proteins which activate adenylyl cyclase.
Receptor activity-modifying protein 3 (RAMP3, UniProt O60896). Plays a role in cardioprotection by reducing cardiac hypertrophy and perivascular fibrosis in a GPER1-dependent manner. Transports the calcitonin gene-related peptide type 1 receptor (CALCRL) and GPER1 to the plasma membrane. Acts as a receptor for adrenomedullin (AM) together with CALCRL.